beta-mannan degradation locus of Flavobacterium johnsoniae (PUL0488)

Experimentally studied polysaccharide utilization locus (dbCAN-PUL).
Substrate: beta-mannan
Direction: degradation
Organism: Flavobacterium johnsoniae
Genome: NC_009441.1 , 5974734-5995493
Loci: Fjoh_4946-Fjoh_4959
Evidence: growth assay
PMID: 19717629
CAZyme families: GH130_1,GH26,GH27,GH5_2,GH5_7,GH97
Paper: Novel features of the polysaccharide-digesting gliding bacterium Flavobacterium johnsoniae as revealed by genome sequence analysis. 19717629, Appl Environ Microbiol. 2009 Nov;75(21):6864-75. doi: 10.1128/AEM.01495-09. Epub 2009 Aug 28.

The 6.10-Mb genome sequence of the aerobic chitin-digesting gliding bacterium Flavobacterium johnsoniae (phylum Bacteroidetes) is presented. F. johnsoniae is a model organism for studies of bacteroidete gliding motility, gene regulation, and biochemistry. The mechanism of F. johnsoniae gliding is novel, and genome analysis confirms that it does not involve well-studied motility organelles, such as flagella or type IV pili. The motility machinery is composed of Gld proteins in the cell envelope that are thought to comprise the "motor" and SprB, which is thought to function as a cell surface adhesin that is propelled by the motor. Analysis of the genome identified genes related to sprB that may encode alternative adhesins used for movement over different surfaces. Comparative genome analysis revealed that some of the gld and spr genes are found in nongliding bacteroidetes and may encode components of a novel protein secretion system. F. johnsoniae digests proteins, and 125 predicted peptidases were identified. F. johnsoniae also digests numerous polysaccharides, and 138 glycoside hydrolases, 9 polysaccharide lyases, and 17 carbohydrate esterases were predicted. The unexpected ability of F. johnsoniae to digest hemicelluloses, such as xylans, mannans, and xyloglucans, was predicted based on the genome analysis and confirmed experimentally. Numerous predicted cell surface proteins related to Bacteroides thetaiotaomicron SusC and SusD, which are likely involved in binding of oligosaccharides and transport across the outer membrane, were also identified. Genes required for synthesis of the novel outer membrane flexirubin pigments were identified by a combination of genome analysis and genetic experiments. Genes predicted to encode components of a multienzyme nonribosomal peptide synthetase were identified, as were novel aspects of gene regulation. The availability of techniques for genetic manipulation allows rapid exploration of the features identified for the polysaccharide-digesting gliding bacteroidete F. johnsoniae.

Genes in order:

FJOH_RS25560, 1-969 (-): CAZyme, GH5_2
FJOH_RS25565, 980-2215 (-): CAZyme, GH27
FJOH_RS25570, 2334-3296 (-): T9SS type A sorting domain-containing protein
FJOH_RS25575, 3492-4529 (-): hypothetical protein
FJOH_RS25580, 4549-6147 (-): RagB/SusD family nutrient uptake outer membrane protein
FJOH_RS25585, 6161-9340 (-): transporter, TC 1.B.14.6.1
FJOH_RS25590, 9664-10542 (-): transcription factor, HTH_AraC,HTH_AraC,DBD-SUPERFAMILY + 0036286,DBD-SUPERFAMILY + 0035607
FJOH_RS25595, 10849-11979 (+): CAZyme, GH26
FJOH_RS25600, 12024-13415 (+): transporter, TC 2.A.2.3.6
FJOH_RS25605, 13447-14637 (+): CAZyme, GH130_1
FJOH_RS25610, 14644-15834 (+): N-acyl-D-glucosamine 2-epimerase
FJOH_RS25615, 15840-17069 (+): CAZyme, GH26
FJOH_RS25620, 17217-18506 (+): CAZyme, GH5_7
FJOH_RS25625, 18781-20760 (+): CAZyme, GH97